UMP biosynthesis via salvage pathway in Mannheimia succiniciproducens (strain KCTC 0769BP / MBEL55E)

Class: Pyrimidine metabolism

Sub-pathway: UMP from uracil
Step 1 of 1: Uracil phosphoribosyltransferase, gene upp (MS1880), UniProt Q65RC3, EC 2.4.2.9
  UMP + diphosphate = 5-phospho-alpha-D-ribose 1-diphosphate + uracil [RHEA:13017]
  Cofactors: Mg(2+)
  Regulation: Allosterically activated by GTP.
  Evidence for the pathway: by sequence model

Sub-pathway: UMP from uridine
Step 1 of 1: Uridine kinase, gene udk (MS1582), UniProt Q65S71, EC 2.7.1.48
  uridine + ATP = UMP + ADP + H(+) [RHEA:16825]
  cytidine + ATP = CMP + ADP + H(+) [RHEA:24674]
  Location: Cytoplasm
  Evidence for the pathway: by sequence model
